MNXR161439: Phospholipid: diacylglycerol acyltransferase (16:1(9Z)/14:0/18:2(9Z,12Z))

Reaction: 1,2-Diacyl-sn-glycerol(16:1(9Z)/14:0) (MNXM1091519) + Phosphatidylcholine(18:0/18:2(9Z,12Z)) (MNXM1093752) = 1-18:0-2-lysophosphatidylcholine (MNXM1091651) + Triacylglycerol (16:1(9Z)/14:0/18:2(9Z,12Z)) (MNXM1094188)
Not balanced or not checked.
Compounds:
- 1,2-Diacyl-sn-glycerol(16:1(9Z)/14:0) (MNXM1091519; biggM:12dgr1619Z140)
- Phosphatidylcholine(18:0/18:2(9Z,12Z)) (MNXM1093752; biggM:pc180182n6)
- 1-18:0-2-lysophosphatidylcholine (MNXM1091651; biggM:1agpc180)
- Triacylglycerol (16:1(9Z)/14:0/18:2(9Z,12Z)) (MNXM1094188; biggM:tag1619Z140182n6)

The same reaction in each source database:
- BiGG PLDAGAT_HDE_MYRS_LNA_PC_4_c (Phospholipid: diacylglycerol acyltransferase (16:1(9Z)/14:0/18:2(9Z,12Z))): 1-18:0-2-lysophosphatidylcholine + Triacylglycerol (16:1(9Z)/14:0/18:2(9Z,12Z)) = 1,2-Diacyl-sn-glycerol(16:1(9Z)/14:0) + Phosphatidylcholine(18:0/18:2(9Z,12Z))
